Relations of Homo sapiens C8orf88 in Comparative Toxicogenomics Database, through Pathway Commons

C8orf88 is affected by FR900359 [PMID 37730182].